Target: NCKIPSD
Organism: Homo sapiens
Identifier: Q9NZQ3
Protein name: NCK-interacting protein with SH3 domain

Regulation collected from pathway and interaction resources:
1. MAPK3 (Mitogen-activated protein kinase 3) activates NCKIPSD [HPRD, SIGNOR, Wang; PMID 14559906]
2. SRC (Proto-oncogene tyrosine-protein kinase Src) activates NCKIPSD [PhosphoSite, SIGNOR, iPTMnet; PMID 23342115]
3. AR (Androgen receptor) regulates transcription of NCKIPSD [HTRIdb; PMID 20610535]
4. Phosphorylation at Tyr161 by SRC [PhosphoSite]
5. Phosphorylation at Tyr227 by SRC [PhosphoSite]
6. Phosphorylation at Thr242 by MAPK3 [PhosphoSite]
7. Binding partners, no direction known: ABL1 [DOMINO, SPIKE; PMID 17474147]; BAIAP2 [HINT, HPRD, IntAct, SPIKE; PMID 19460367, 33961781, 16189514, 16713569]; DMRTB1 [HPRD, SPIKE; PMID 16189514, 16713569]; FYN [DOMINO, SPIKE; PMID 17474147]; GAS7 [HINT, HuRI; PMID 33961781]; GRB2 [HINT, HPRD, SPIKE; PMID 11157975, 11509578, 35016035, 16189514]; NCK1 [HINT, HPRD, Lit-BM-17, SIGNOR; PMID 11278500, 33961781, 14559906]; NCK2 [HINT, HPRD, HuRI, IntAct, SPIKE; PMID 33961781, 16189514, 16713569]; YWHAG [HINT, HPRD, IntAct, SPIKE; PMID 17353931, 33961781, 36931259, 15324660, 17145710]

Intercellular roles and location: intracellular, transmembrane